A compound

Properties
- Formula: C8H5Cl3O3
- Exact mass: 253.9304
- Mol weight: 255.48

Reactions
- this compound + Oxygen + NADH + H+ <=> 2,4,5-Trichlorophenol + Glyoxylate + NAD+ + H2O (R05418, EC 1.14.13.-)

Pathways
- Chlorocyclohexane and chlorobenzene degradation (map00361)
- Metabolic pathways (map01100)
- Microbial metabolism in diverse environments (map01120)

Classification
- Endocrine disrupting compounds > Pesticides and herbicides > Phenoxy herbicides
- Pesticides > Obsolete pesticides > Plant growth regulators > Auxins

Name of this compound: 2,4,5-Trichlorophenoxyacetic acid
KEGG compound C07100
Also called: 2,4,5-T

Cross-references
- CAS: 93-76-5
- PubChem: 9311
- ChEBI: 27903
- PDB-CCD: F52[PDBj]
- J-GLOBAL: J3.941A
